The role of endoplasmic reticulum stress (ERS) in the pathogenesis of diabetic retinopathy (DR)
Targeting endoplasmic reticulum stress in diabetic retinopathy: mechanistic insights and emerging therapies. Junting Weng, et al. Biol Res. 2026;59(NA). PMC12924270, F1

Schematic illustration of the role of endoplasmic reticulum stress (ERS) in the pathogenesis of diabetic retinopathy (DR). Under hyperglycemic conditions, oxidative stress and glucotoxicity lead to ER dysfunction and the accumulation of misfolded proteins, initiating ER stress. This activates the three principal UPR signaling branches: IRE1α pathway, which splices XBP1 mRNA to produce XBP1s, promoting the expression of ER chaperones and lipid synthesis but also activating JNK/p38/NF-κB to trigger inflammation and RIDD-mediated mRNA degradation; PERK pathway, which phosphorylates eIF2α to inhibit general protein translation while inducing ATF4, leading to the expression of genes involved in amino acid biosynthesis, antioxidant defense (e.g., HO-1), and pro-apoptotic regulators like CHOP; ATF6 pathway, which is activated upon translocation to the Golgi, where it is cleaved to its active form, enhancing transcription of ER chaperones and XBP1. Persistent or unresolved ER stress leads to chronic inflammation, apoptosis, oxidative stress, and pathological angiogenesis, all of which contribute to the progression of diabetic retinopathy

Text mining of the figure suggests these Homo sapiens genes: XBP1, EIF2A, ATF4, ATF6, LOX
